# PTGS2 (part 1 of 2)
Organism: Homo sapiens
Identifier: P35354
Protein name: Prostaglandin G/H synthase 2

Regulation collected from pathway and interaction resources:
- TP53 (Cellular tumor antigen p53) activates PTGS2 [BioGRID, HINT, HPRD, InnateDB, SPIKE, Wang; PMID 11687965, 21763744, 15608668, 15707991, 19465063, 21187340, 16713569]
- ELAVL1 (ELAV-like protein 1) activates PTGS2 [HINT, SPIKE; PMID 18362203, 19289500, 18285462, 18449856]
- E2F1 (Transcription factor E2F1) activates PTGS2 [ACSN, SPIKE; PMID 15867358, 18319725]
- CREB1 (Cyclic AMP-responsive element-binding protein 1) activates PTGS2 [SPIKE; PMID 21084670]
- EGFR (Epidermal growth factor receptor) activates PTGS2 [PhosphoPoint, SPIKE, Wang; PMID 19531499]
- EP300 (Histone acetyltransferase p300) activates PTGS2 [InnateDB, Wang; PMID 21187340]
- ERBB2 (Receptor tyrosine-protein kinase erbB-2) activates PTGS2 [SPIKE; PMID 19861462]
- FOXL2 (Forkhead box protein L2) activates PTGS2 [SPIKE; PMID 17360647]
- FYN (Tyrosine-protein kinase Fyn) activates PTGS2 [PhosphoSite, REACH, SIGNOR, Sparser, iPTMnet; PMID 24970799]
- JUN (Transcription factor Jun) activates PTGS2 [SPIKE, Wang; PMID 17138645]
- LYN (Tyrosine-protein kinase Lyn) activates PTGS2 [PhosphoSite, SIGNOR, iPTMnet; PMID 24970799]
- MAPK14 (Mitogen-activated protein kinase 14) activates PTGS2 [SPIKE, Wang; PMID 17138645]
- PLA2G6 (85/88 kDa calcium-independent phospholipase A2) activates PTGS2 [SPIKE; PMID 17138645]
- PNPLA8 (Calcium-independent phospholipase A2-gamma) activates PTGS2 [SPIKE; PMID 17138645]
- PPARG (Peroxisome proliferator-activated receptor gamma) activates (majority of sources) or inhibits PTGS2 [SPIKE, Wang; PMID 18309368]
- SRF (Serum response factor) activates PTGS2 [SIGNOR; PMID 22225874]
- Signalling regulators without a cited paper, each activates PTGS2: CCL2, CD40LG, CYP2E1, DDR1, ELANE, ETV4, F2RL1, FGF2, FOS, GDF9, IFNA1, IFNG, IGF2, IL13, IL15, IL17A, IL1B, IL6, IRF6, LBP, MAPK1, MAPK11, MAPK3, MAPK9, MMP14, MYB, NFAT5, NFATC1, NFATC2, NFATC3, NFATC4, NFKB1, NFKB2, OSM, PRKCA, RELA, RPS6KA1, S1PR4, SAA1, SERPINH1, STAT6, TGFB1, TIA1, TNF, USF1, VEGFC, VIP [Wang]
- Signalling regulators without a cited paper, each inhibits PTGS2: CYP2C9, HIVEP1, IL10, IL20, IL4 [Wang]
- NFKB1 complex induces transcription of PTGS2 [ExTRI, GEREDB, NTNU.Curated, Pavlidis2021, TFactS, TRRUST; PMID 10210266, 10395693, 10671533, 10701683, 10713711, 10827178, 10942208, 10956548, 11082190, 11310828, 11381123, 11385114, 11668179, 11723253, 11724787, 11853875, 12067569, 12086396, 12086398, 12349897, 12466023, 12471036, 12622742, 12695520, 12771929, 12871860, 12960330, 14507857, 14645117, 14645533, 14988266, 15013430, 15013753, 15016316, 15131058, 15234907, 15368354, 15387324, 15517885, 15547942, 15555528, 15655349, 15713664, 15728492, 15997464, 16001969, 16006736, 16050801, 16210649, 16256955, 16326073, 16399783, 16508969, 16624933, 16682957, 16772530, 16820889, 16841079, 17218407, 17384033, 17556653, 17627037, 17673602, 17767925, 17826030, 17910039, 17964630, 18057724, 18097055, 18294142, 18752821, 18771702, 18973191, 19108712, 19284764, 19287971, 19494233, 19521989, 19562690, 19618291, 19766095, 19783677, 20103608, 20546888, 20600530, 20631257, 20669087, 21149600, 21150337, 21857970, 22001128, 23808420, 24308961, 24747121, 8537402, 8995303, 9041934, 9266823, 9514889, 9710122, 9726429, 9758209, 9824673, 9988750]
- NFKB1+NFKB2 complex induces transcription of PTGS2 [ExTRI, GEREDB, NTNU.Curated, Pavlidis2021, TFactS, TRRUST; PMID 10210266, 10395693, 10671533, 10701683, 10713711, 10827178, 10942208, 10956548, 11082190, 11310828, 11381123, 11385114, 11668179, 11723253, 11724787, 11853875, 12067569, 12086396, 12086398, 12349897, 12466023, 12471036, 12622742, 12695520, 12771929, 12871860, 12960330, 14507857, 14645117, 14645533, 14988266, 15013430, 15013753, 15016316, 15131058, 15234907, 15368354, 15387324, 15517885, 15547942, 15555528, 15655349, 15713664, 15728492, 15997464, 16001969, 16006736, 16050801, 16210649, 16256955, 16326073, 16399783, 16508969, 16624933, 16682957, 16772530, 16820889, 16841079, 17218407, 17384033, 17556653, 17627037, 17673602, 17767925, 17826030, 17910039, 17964630, 18057724, 18097055, 18294142, 18752821, 18771702, 18973191, 19108712, 19284764, 19287971, 19494233, 19521989, 19562690, 19618291, 19766095, 19783677, 20103608, 20546888, 20600530, 20631257, 20669087, 21149600, 21150337, 21857970, 22001128, 23808420, 24308961, 24747121, 8537402, 8995303, 9041934, 9266823, 9514889, 9710122, 9726429, 9758209, 9824673, 9988750]
- NFKB1+REL complex induces transcription of PTGS2 [ExTRI, GEREDB, NTNU.Curated, Pavlidis2021, TFactS, TRRUST; PMID 10210266, 10395693, 10671533, 10701683, 10713711, 10827178, 10942208, 10956548, 11082190, 11310828, 11381123, 11385114, 11668179, 11723253, 11724787, 11853875, 12067569, 12086396, 12086398, 12349897, 12466023, 12471036, 12622742, 12695520, 12771929, 12871860, 12960330, 14507857, 14645117, 14645533, 14988266, 15013430, 15013753, 15016316, 15131058, 15234907, 15368354, 15387324, 15517885, 15547942, 15555528, 15655349, 15713664, 15728492, 15997464, 16001969, 16006736, 16050801, 16210649, 16256955, 16326073, 16399783, 16508969, 16624933, 16682957, 16772530, 16820889, 16841079, 17218407, 17384033, 17556653, 17627037, 17673602, 17767925, 17826030, 17910039, 17964630, 18057724, 18097055, 18294142, 18752821, 18771702, 18973191, 19108712, 19284764, 19287971, 19494233, 19521989, 19562690, 19618291, 19766095, 19783677, 20103608, 20546888, 20600530, 20631257, 20669087, 21149600, 21150337, 21857970, 22001128, 23808420, 24308961, 24747121, 8537402, 8995303, 9041934, 9266823, 9514889, 9710122, 9726429, 9758209, 9824673, 9988750]
- NFKB1+RELA complex induces transcription of PTGS2 [ExTRI, GEREDB, NTNU.Curated, Pavlidis2021, TFactS, TRRUST; PMID 10210266, 10395693, 10671533, 10701683, 10713711, 10827178, 10942208, 10956548, 11082190, 11310828, 11381123, 11385114, 11668179, 11723253, 11724787, 11853875, 12067569, 12086396, 12086398, 12349897, 12466023, 12471036, 12622742, 12695520, 12771929, 12871860, 12960330, 14507857, 14645117, 14645533, 14988266, 15013430, 15013753, 15016316, 15131058, 15234907, 15368354, 15387324, 15517885, 15547942, 15555528, 15655349, 15713664, 15728492, 15997464, 16001969, 16006736, 16050801, 16210649, 16256955, 16326073, 16399783, 16508969, 16624933, 16682957, 16772530, 16820889, 16841079, 17218407, 17384033, 17556653, 17627037, 17673602, 17767925, 17826030, 17910039, 17964630, 18057724, 18097055, 18294142, 18752821, 18771702, 18973191, 19108712, 19284764, 19287971, 19494233, 19521989, 19562690, 19618291, 19766095, 19783677, 20103608, 20546888, 20600530, 20631257, 20669087, 21149600, 21150337, 21857970, 22001128, 23808420, 24308961, 24747121, 8537402, 8995303, 9041934, 9266823, 9514889, 9710122, 9726429, 9758209, 9824673, 9988750]
- NFKB1+RELB complex induces transcription of PTGS2 [ExTRI, GEREDB, NTNU.Curated, Pavlidis2021, TFactS, TRRUST; PMID 10210266, 10395693, 10671533, 10701683, 10713711, 10827178, 10942208, 10956548, 11082190, 11310828, 11381123, 11385114, 11668179, 11723253, 11724787, 11853875, 12067569, 12086396, 12086398, 12349897, 12466023, 12471036, 12622742, 12695520, 12771929, 12871860, 12960330, 14507857, 14645117, 14645533, 14988266, 15013430, 15013753, 15016316, 15131058, 15234907, 15368354, 15387324, 15517885, 15547942, 15555528, 15655349, 15713664, 15728492, 15997464, 16001969, 16006736, 16050801, 16210649, 16256955, 16326073, 16399783, 16508969, 16624933, 16682957, 16772530, 16820889, 16841079, 17218407, 17384033, 17556653, 17627037, 17673602, 17767925, 17826030, 17910039, 17964630, 18057724, 18097055, 18294142, 18752821, 18771702, 18973191, 19108712, 19284764, 19287971, 19494233, 19521989, 19562690, 19618291, 19766095, 19783677, 20103608, 20546888, 20600530, 20631257, 20669087, 21149600, 21150337, 21857970, 22001128, 23808420, 24308961, 24747121, 8537402, 8995303, 9041934, 9266823, 9514889, 9710122, 9726429, 9758209, 9824673, 9988750]
- NFKB2 complex induces transcription of PTGS2 [ExTRI, GEREDB, NTNU.Curated, Pavlidis2021, TFactS, TRRUST; PMID 10210266, 10395693, 10671533, 10701683, 10713711, 10827178, 10942208, 10956548, 11082190, 11310828, 11381123, 11385114, 11668179, 11723253, 11724787, 11853875, 12067569, 12086396, 12086398, 12349897, 12466023, 12471036, 12622742, 12695520, 12771929, 12871860, 12960330, 14507857, 14645117, 14645533, 14988266, 15013430, 15013753, 15016316, 15131058, 15234907, 15368354, 15387324, 15517885, 15547942, 15555528, 15655349, 15713664, 15728492, 15997464, 16001969, 16006736, 16050801, 16210649, 16256955, 16326073, 16399783, 16508969, 16624933, 16682957, 16772530, 16820889, 16841079, 17218407, 17384033, 17556653, 17627037, 17673602, 17767925, 17826030, 17910039, 17964630, 18057724, 18097055, 18294142, 18752821, 18771702, 18973191, 19108712, 19284764, 19287971, 19494233, 19521989, 19562690, 19618291, 19766095, 19783677, 20103608, 20546888, 20600530, 20631257, 20669087, 21149600, 21150337, 21857970, 22001128, 23808420, 24308961, 24747121, 8537402, 8995303, 9041934, 9266823, 9514889, 9710122, 9726429, 9758209, 9824673, 9988750]
- NFKB2+REL complex induces transcription of PTGS2 [ExTRI, GEREDB, NTNU.Curated, Pavlidis2021, TFactS, TRRUST; PMID 10210266, 10395693, 10671533, 10701683, 10713711, 10827178, 10942208, 10956548, 11082190, 11310828, 11381123, 11385114, 11668179, 11723253, 11724787, 11853875, 12067569, 12086396, 12086398, 12349897, 12466023, 12471036, 12622742, 12695520, 12771929, 12871860, 12960330, 14507857, 14645117, 14645533, 14988266, 15013430, 15013753, 15016316, 15131058, 15234907, 15368354, 15387324, 15517885, 15547942, 15555528, 15655349, 15713664, 15728492, 15997464, 16001969, 16006736, 16050801, 16210649, 16256955, 16326073, 16399783, 16508969, 16624933, 16682957, 16772530, 16820889, 16841079, 17218407, 17384033, 17556653, 17627037, 17673602, 17767925, 17826030, 17910039, 17964630, 18057724, 18097055, 18294142, 18752821, 18771702, 18973191, 19108712, 19284764, 19287971, 19494233, 19521989, 19562690, 19618291, 19766095, 19783677, 20103608, 20546888, 20600530, 20631257, 20669087, 21149600, 21150337, 21857970, 22001128, 23808420, 24308961, 24747121, 8537402, 8995303, 9041934, 9266823, 9514889, 9710122, 9726429, 9758209, 9824673, 9988750]
- NFKB2+RELA complex induces transcription of PTGS2 [ExTRI, GEREDB, NTNU.Curated, Pavlidis2021, TFactS, TRRUST; PMID 10210266, 10395693, 10671533, 10701683, 10713711, 10827178, 10942208, 10956548, 11082190, 11310828, 11381123, 11385114, 11668179, 11723253, 11724787, 11853875, 12067569, 12086396, 12086398, 12349897, 12466023, 12471036, 12622742, 12695520, 12771929, 12871860, 12960330, 14507857, 14645117, 14645533, 14988266, 15013430, 15013753, 15016316, 15131058, 15234907, 15368354, 15387324, 15517885, 15547942, 15555528, 15655349, 15713664, 15728492, 15997464, 16001969, 16006736, 16050801, 16210649, 16256955, 16326073, 16399783, 16508969, 16624933, 16682957, 16772530, 16820889, 16841079, 17218407, 17384033, 17556653, 17627037, 17673602, 17767925, 17826030, 17910039, 17964630, 18057724, 18097055, 18294142, 18752821, 18771702, 18973191, 19108712, 19284764, 19287971, 19494233, 19521989, 19562690, 19618291, 19766095, 19783677, 20103608, 20546888, 20600530, 20631257, 20669087, 21149600, 21150337, 21857970, 22001128, 23808420, 24308961, 24747121, 8537402, 8995303, 9041934, 9266823, 9514889, 9710122, 9726429, 9758209, 9824673, 9988750]
- NFKB2+RELB complex induces transcription of PTGS2 [ExTRI, GEREDB, NTNU.Curated, Pavlidis2021, TFactS, TRRUST; PMID 10210266, 10395693, 10671533, 10701683, 10713711, 10827178, 10942208, 10956548, 11082190, 11310828, 11381123, 11385114, 11668179, 11723253, 11724787, 11853875, 12067569, 12086396, 12086398, 12349897, 12466023, 12471036, 12622742, 12695520, 12771929, 12871860, 12960330, 14507857, 14645117, 14645533, 14988266, 15013430, 15013753, 15016316, 15131058, 15234907, 15368354, 15387324, 15517885, 15547942, 15555528, 15655349, 15713664, 15728492, 15997464, 16001969, 16006736, 16050801, 16210649, 16256955, 16326073, 16399783, 16508969, 16624933, 16682957, 16772530, 16820889, 16841079, 17218407, 17384033, 17556653, 17627037, 17673602, 17767925, 17826030, 17910039, 17964630, 18057724, 18097055, 18294142, 18752821, 18771702, 18973191, 19108712, 19284764, 19287971, 19494233, 19521989, 19562690, 19618291, 19766095, 19783677, 20103608, 20546888, 20600530, 20631257, 20669087, 21149600, 21150337, 21857970, 22001128, 23808420, 24308961, 24747121, 8537402, 8995303, 9041934, 9266823, 9514889, 9710122, 9726429, 9758209, 9824673, 9988750]
- REL complex induces transcription of PTGS2 [ExTRI, GEREDB, NTNU.Curated, Pavlidis2021, TFactS, TRRUST; PMID 10210266, 10395693, 10671533, 10701683, 10713711, 10827178, 10942208, 10956548, 11082190, 11310828, 11381123, 11385114, 11668179, 11723253, 11724787, 11853875, 12067569, 12086396, 12086398, 12349897, 12466023, 12471036, 12622742, 12695520, 12771929, 12871860, 12960330, 14507857, 14645117, 14645533, 14988266, 15013430, 15013753, 15016316, 15131058, 15234907, 15368354, 15387324, 15517885, 15547942, 15555528, 15655349, 15713664, 15728492, 15997464, 16001969, 16006736, 16050801, 16210649, 16256955, 16326073, 16399783, 16508969, 16624933, 16682957, 16772530, 16820889, 16841079, 17218407, 17384033, 17556653, 17627037, 17673602, 17767925, 17826030, 17910039, 17964630, 18057724, 18097055, 18294142, 18752821, 18771702, 18973191, 19108712, 19284764, 19287971, 19494233, 19521989, 19562690, 19618291, 19766095, 19783677, 20103608, 20546888, 20600530, 20631257, 20669087, 21149600, 21150337, 21857970, 22001128, 23808420, 24308961, 24747121, 8537402, 8995303, 9041934, 9266823, 9514889, 9710122, 9726429, 9758209, 9824673, 9988750]
- RELA complex induces transcription of PTGS2 [ExTRI, GEREDB, NTNU.Curated, Pavlidis2021, TFactS, TRRUST; PMID 10210266, 10395693, 10671533, 10701683, 10713711, 10827178, 10942208, 10956548, 11082190, 11310828, 11381123, 11385114, 11668179, 11723253, 11724787, 11853875, 12067569, 12086396, 12086398, 12349897, 12466023, 12471036, 12622742, 12695520, 12771929, 12871860, 12960330, 14507857, 14645117, 14645533, 14988266, 15013430, 15013753, 15016316, 15131058, 15234907, 15368354, 15387324, 15517885, 15547942, 15555528, 15655349, 15713664, 15728492, 15997464, 16001969, 16006736, 16050801, 16210649, 16256955, 16326073, 16399783, 16508969, 16624933, 16682957, 16772530, 16820889, 16841079, 17218407, 17384033, 17556653, 17627037, 17673602, 17767925, 17826030, 17910039, 17964630, 18057724, 18097055, 18294142, 18752821, 18771702, 18973191, 19108712, 19284764, 19287971, 19494233, 19521989, 19562690, 19618291, 19766095, 19783677, 20103608, 20546888, 20600530, 20631257, 20669087, 21149600, 21150337, 21857970, 22001128, 23808420, 24308961, 24747121, 8537402, 8995303, 9041934, 9266823, 9514889, 9710122, 9726429, 9758209, 9824673, 9988750]
- RELA+RELB complex induces transcription of PTGS2 [ExTRI, GEREDB, NTNU.Curated, Pavlidis2021, TFactS, TRRUST; PMID 10210266, 10395693, 10671533, 10701683, 10713711, 10827178, 10942208, 10956548, 11082190, 11310828, 11381123, 11385114, 11668179, 11723253, 11724787, 11853875, 12067569, 12086396, 12086398, 12349897, 12466023, 12471036, 12622742, 12695520, 12771929, 12871860, 12960330, 14507857, 14645117, 14645533, 14988266, 15013430, 15013753, 15016316, 15131058, 15234907, 15368354, 15387324, 15517885, 15547942, 15555528, 15655349, 15713664, 15728492, 15997464, 16001969, 16006736, 16050801, 16210649, 16256955, 16326073, 16399783, 16508969, 16624933, 16682957, 16772530, 16820889, 16841079, 17218407, 17384033, 17556653, 17627037, 17673602, 17767925, 17826030, 17910039, 17964630, 18057724, 18097055, 18294142, 18752821, 18771702, 18973191, 19108712, 19284764, 19287971, 19494233, 19521989, 19562690, 19618291, 19766095, 19783677, 20103608, 20546888, 20600530, 20631257, 20669087, 21149600, 21150337, 21857970, 22001128, 23808420, 24308961, 24747121, 8537402, 8995303, 9041934, 9266823, 9514889, 9710122, 9726429, 9758209, 9824673, 9988750]
- RELB complex induces transcription of PTGS2 [ExTRI, GEREDB, NTNU.Curated, Pavlidis2021, TFactS, TRRUST; PMID 10210266, 10395693, 10671533, 10701683, 10713711, 10827178, 10942208, 10956548, 11082190, 11310828, 11381123, 11385114, 11668179, 11723253, 11724787, 11853875, 12067569, 12086396, 12086398, 12349897, 12466023, 12471036, 12622742, 12695520, 12771929, 12871860, 12960330, 14507857, 14645117, 14645533, 14988266, 15013430, 15013753, 15016316, 15131058, 15234907, 15368354, 15387324, 15517885, 15547942, 15555528, 15655349, 15713664, 15728492, 15997464, 16001969, 16006736, 16050801, 16210649, 16256955, 16326073, 16399783, 16508969, 16624933, 16682957, 16772530, 16820889, 16841079, 17218407, 17384033, 17556653, 17627037, 17673602, 17767925, 17826030, 17910039, 17964630, 18057724, 18097055, 18294142, 18752821, 18771702, 18973191, 19108712, 19284764, 19287971, 19494233, 19521989, 19562690, 19618291, 19766095, 19783677, 20103608, 20546888, 20600530, 20631257, 20669087, 21149600, 21150337, 21857970, 22001128, 23808420, 24308961, 24747121, 8537402, 8995303, 9041934, 9266823, 9514889, 9710122, 9726429, 9758209, 9824673, 9988750]
- REL+RELA complex induces transcription of PTGS2 [ExTRI, GEREDB, NTNU.Curated, Pavlidis2021, TFactS, TRRUST; PMID 10210266, 10395693, 10671533, 10701683, 10713711, 10827178, 10942208, 10956548, 11082190, 11310828, 11381123, 11385114, 11668179, 11723253, 11724787, 11853875, 12067569, 12086396, 12086398, 12349897, 12466023, 12471036, 12622742, 12695520, 12771929, 12871860, 12960330, 14507857, 14645117, 14645533, 14988266, 15013430, 15013753, 15016316, 15131058, 15234907, 15368354, 15387324, 15517885, 15547942, 15555528, 15655349, 15713664, 15728492, 15997464, 16001969, 16006736, 16050801, 16210649, 16256955, 16326073, 16399783, 16508969, 16624933, 16682957, 16772530, 16820889, 16841079, 17218407, 17384033, 17556653, 17627037, 17673602, 17767925, 17826030, 17910039, 17964630, 18057724, 18097055, 18294142, 18752821, 18771702, 18973191, 19108712, 19284764, 19287971, 19494233, 19521989, 19562690, 19618291, 19766095, 19783677, 20103608, 20546888, 20600530, 20631257, 20669087, 21149600, 21150337, 21857970, 22001128, 23808420, 24308961, 24747121, 8537402, 8995303, 9041934, 9266823, 9514889, 9710122, 9726429, 9758209, 9824673, 9988750]
- REL+RELB complex induces transcription of PTGS2 [ExTRI, GEREDB, NTNU.Curated, Pavlidis2021, TFactS, TRRUST; PMID 10210266, 10395693, 10671533, 10701683, 10713711, 10827178, 10942208, 10956548, 11082190, 11310828, 11381123, 11385114, 11668179, 11723253, 11724787, 11853875, 12067569, 12086396, 12086398, 12349897, 12466023, 12471036, 12622742, 12695520, 12771929, 12871860, 12960330, 14507857, 14645117, 14645533, 14988266, 15013430, 15013753, 15016316, 15131058, 15234907, 15368354, 15387324, 15517885, 15547942, 15555528, 15655349, 15713664, 15728492, 15997464, 16001969, 16006736, 16050801, 16210649, 16256955, 16326073, 16399783, 16508969, 16624933, 16682957, 16772530, 16820889, 16841079, 17218407, 17384033, 17556653, 17627037, 17673602, 17767925, 17826030, 17910039, 17964630, 18057724, 18097055, 18294142, 18752821, 18771702, 18973191, 19108712, 19284764, 19287971, 19494233, 19521989, 19562690, 19618291, 19766095, 19783677, 20103608, 20546888, 20600530, 20631257, 20669087, 21149600, 21150337, 21857970, 22001128, 23808420, 24308961, 24747121, 8537402, 8995303, 9041934, 9266823, 9514889, 9710122, 9726429, 9758209, 9824673, 9988750]
- RELA (Transcription factor p65) activates (majority of sources) or inhibits PTGS2 [ExTRI, GEREDB, KEGG, NTNU.Curated, Pavlidis2021, RegNetwork, TRED, TRRUST, DoRothEA confidence A; PMID 10827178, 11082190, 12067569, 12349897, 12466023, 12471036, 12622742, 12871860, 14645117, 14988266, 15013753, 15234907, 15368354, 15387324, 15517885, 15547942, 15555528, 15655349, 15997464, 16001969, 16210649, 16624933, 16820889, 17556653, 17673602, 17767925, 18057724, 18294142, 18752821, 18973191, 19284764, 19618291, 19766095, 19783677, 20103608, 20600530, 20669087, 21149600, 22001128, 8995303, 9041934, 9266823, 9710122]
- FOSB+JUN complex induces transcription of PTGS2 [DoRothEA-A, ExTRI, GEREDB, HTRI, NTNU.Curated, TFactS, TRRUST; PMID 10809726, 10842315, 11092885, 11278336, 11901151, 11980644, 12016158, 12057991, 15525691, 15569856, 15772294, 15833882, 15994313, 16001969, 16339564, 16399783, 16424122, 16572115, 17363560, 17556653, 18032824, 18294142, 18367585, 18936204, 18945810, 20042607, 20237399, 20847443, 21104307, 22472290, 23172667, 23523690, 24967690, 9620167, 9988750]
- FOSB+JUNB complex induces transcription of PTGS2 [DoRothEA-A, ExTRI, GEREDB, HTRI, NTNU.Curated, TFactS, TRRUST; PMID 10809726, 10842315, 11092885, 11278336, 11901151, 11980644, 12016158, 12057991, 15525691, 15569856, 15772294, 15833882, 15994313, 16001969, 16339564, 16399783, 16424122, 16572115, 17363560, 17556653, 18032824, 18294142, 18367585, 18936204, 18945810, 20042607, 20237399, 20847443, 21104307, 22472290, 23172667, 23523690, 24967690, 9620167, 9988750]
- FOSB+JUND complex induces transcription of PTGS2 [DoRothEA-A, ExTRI, GEREDB, HTRI, NTNU.Curated, TFactS, TRRUST; PMID 10809726, 10842315, 11092885, 11278336, 11901151, 11980644, 12016158, 12057991, 15525691, 15569856, 15772294, 15833882, 15994313, 16001969, 16339564, 16399783, 16424122, 16572115, 17363560, 17556653, 18032824, 18294142, 18367585, 18936204, 18945810, 20042607, 20237399, 20847443, 21104307, 22472290, 23172667, 23523690, 24967690, 9620167, 9988750]
- FOSL1+JUN complex induces transcription of PTGS2 [DoRothEA-A, ExTRI, GEREDB, HTRI, NTNU.Curated, TFactS, TRRUST; PMID 10809726, 10842315, 11092885, 11278336, 11901151, 11980644, 12016158, 12057991, 15525691, 15569856, 15772294, 15833882, 15994313, 16001969, 16339564, 16399783, 16424122, 16572115, 17363560, 17556653, 18032824, 18294142, 18367585, 18936204, 18945810, 20042607, 20237399, 20847443, 21104307, 22472290, 23172667, 23523690, 24967690, 9620167, 9988750]
- FOSL1+JUNB complex induces transcription of PTGS2 [DoRothEA-A, ExTRI, GEREDB, HTRI, NTNU.Curated, TFactS, TRRUST; PMID 10809726, 10842315, 11092885, 11278336, 11901151, 11980644, 12016158, 12057991, 15525691, 15569856, 15772294, 15833882, 15994313, 16001969, 16339564, 16399783, 16424122, 16572115, 17363560, 17556653, 18032824, 18294142, 18367585, 18936204, 18945810, 20042607, 20237399, 20847443, 21104307, 22472290, 23172667, 23523690, 24967690, 9620167, 9988750]
- FOSL1+JUND complex induces transcription of PTGS2 [DoRothEA-A, ExTRI, GEREDB, HTRI, NTNU.Curated, TFactS, TRRUST; PMID 10809726, 10842315, 11092885, 11278336, 11901151, 11980644, 12016158, 12057991, 15525691, 15569856, 15772294, 15833882, 15994313, 16001969, 16339564, 16399783, 16424122, 16572115, 17363560, 17556653, 18032824, 18294142, 18367585, 18936204, 18945810, 20042607, 20237399, 20847443, 21104307, 22472290, 23172667, 23523690, 24967690, 9620167, 9988750]

Intercellular roles and location: cell surface, cell surface ligand, extracellular, intracellular, intracellular intercellular related, receptor
NetPath pathways: Advanced glycation end-products (AGE/RAGE)